Ndp mouse PMID:25083995
GO-CAM causal activity model. Organism: Mus musculus.
Gene products: Ctnnb1, Fzd4, Lrp5, Lrp6, Ndp

Activities:
1. activity of Lrp6 [mutant phenotype: PMID 25083995]
   is causally upstream of or within establishment of blood-brain barrier [mutant phenotype: PMID 25083995]

2. activity of Lrp5 [mutant phenotype: PMID 25083995]
   is causally upstream of or within establishment of blood-brain barrier [mutant phenotype: PMID 25083995]

3. activity of Lrp6 [mutant phenotype: PMID 25083995]
   is causally upstream of or within establishment of blood-retinal barrier [mutant phenotype: PMID 25083995]

4. activity of Lrp5 [mutant phenotype: PMID 25083995]
   is causally upstream of or within establishment of blood-retinal barrier [mutant phenotype: PMID 25083995]

5. activity of Lrp5 [mutant phenotype: PMID 25083995]
   is causally upstream of or within retina vasculature development in camera-type eye [mutant phenotype: PMID 25083995]

6. activity of Fzd4 [mutant phenotype: PMID 25083995]
   is causally upstream of or within retina vasculature development in camera-type eye [mutant phenotype: PMID 25083995]

7. activity of Ndp [mutant phenotype: PMID 25083995]
   is causally upstream of or within retina vasculature development in camera-type eye [mutant phenotype: PMID 25083995]

8. activity of Ctnnb1 [mutant phenotype: PMID 25083995]
   is causally upstream of or within gene expression [mutant phenotype: PMID 25083995]

9. activity of Ctnnb1 [mutant phenotype: PMID 25083995]
   is causally upstream of or within vasculature development [mutant phenotype: PMID 25083995]

10. activity of Ctnnb1 [mutant phenotype: PMID 25083995]
   is causally upstream of or within establishment of blood-retinal barrier [mutant phenotype: PMID 25083995]

11. activity of Ctnnb1 [mutant phenotype: PMID 25083995]
   is causally upstream of or within establishment of blood-brain barrier [mutant phenotype: PMID 25083995]